Insulin/insulin-like growth factor (IGF) system
Glycans as Regulatory Elements of the Insulin/IGF System: Impact in Cancer Progression. Julio Cesar M. de-Freitas-Junior, et al. Int J Mol Sci. 2017 Sep;18(9):1921. PMC5618570, F1

The insulin/insulin-like growth factor (IGF) system. The ligands (insulin, IGF1 and IGF2) bind to their specific receptors triggering downstream signaling pathways (RAS/MEK/ERK and PI3K/AKT1/mTORC1) through IRS proteins, with the exception of IGFR2 that does not transduce signaling. The IGFBPs negatively modulate both IGF1 and IGF2. The activation of RAS/MEK/ERK pathway has been shown to be involved in the upregulation of MGAT5 gene, increasing the levels of expression of β1,6-branched N-glycans. On the contrary, the activation of PI3K/AKT/mTOR signaling cascade was associated with the impairment of GnT-III-mediated bisecting GlcNAc N-glycans expression. These signaling pathways have an impact on cell growth, survival and invasion, which favors tumour development and progression. GnT-III: N-acetylglucosaminyltransferase III; GnT-V: N-acetylglucosaminyltransferase V. GnT-III catalyzes the bisecting GlcNAc N-glycan structure and GnT-V catalyzes the β1,6 GlcNAc branched N-glycans.

Text mining of the figure suggests these Homo sapiens genes: IGF1, IGF2, IGF2R, IGF1R, AKT1
